MNXR198290: D-arabinose aldose-ketose-isomerase

Reaction: alpha-D-ribulose (MNXM1371691) = D-arabinose (MNXM544)
Mass and charge balanced.
Compounds:
- alpha-D-ribulose (MNXM1371691; chebi:28552), C5H10O5, charge 0, SMILES OC[C@]1(O)OC[C@@H](O)[C@H]1O
- D-arabinose (MNXM544; chebi:46994), C5H10O5, charge 0, SMILES OC1OC[C@@H](O)[C@@H](O)[C@@H]1O
EC numbers: 5.3.1.3 (D-arabinose isomerase)

The same reaction in each source database:
- KEGG R01577 (D-arabinose aldose-ketose-isomerase): D-Arabinose <=> D-Ribulose
- ModelSEED rxn01152 (D-arabinose aldose-ketose-isomerase; D-Arabinose ketol-isomerase; R01577): D-Arabinose = D-Ribulose
- ModelSEED rxn15227 (D-arabinose aldose-ketose-isomerase; R01577): D-Arabinose = alpha-D-Ribulose
